Automatic matches of the figure's words to Homo sapiens gene names (unchecked): G6PD, PGD, TKT, PSAT1, LDHA, FASN, ME1, GLUD1, GLS

Caption: Core metabolic pathways and enzymes in cancer cells. Here are schematically represented the main metabolic pathways altered in cancers, including the glycolysis, the PPP, the serine pathway, the fatty acid synthesis, and the TCA cycle. In cancer cells, the canonical energy metabolism pathways are often truncated (glycolysis, TCA cycle) or redirected (glutaminolysis or serine and lipid biosynthesis). Briefly, glucose enters into cancer cells through glucose transporters and is phosphorylated to G6P by an irreversible reaction catalyzed by the hexokinase. G6P either proceeds through glycolysis to produce pyruvate or through the PPP to generate ribose-5-phosphate and NADPH. The PPP is connected at the first step of glycolysis starting with G6P dehydrogenase (G6PD) and has both an oxidative and nonoxidative arm. G6P oxidation produces the reducing equivalents, in the form of NADPH, important cellular antioxidant, and cofactor for fatty acid biosynthesis. Moreover, the PPP provides cancer cells with pentose sugars for the biosynthesis of nucleic acids. The first enzymes involved in the nonoxidative arm of the PPP are TKT and TA. Ribose-5-phosphate and xylulose-5-phosphate, generated by the oxidative PPP, can be further metabolized into F6P and G3P to reenter into glycolysis for ATP production, depending on the cell requirement. Thus, the PPP plays a key role in cancer cells to supply their anabolic demands and to counteract oxidative stress. The serine pathway is branched to glycolysis via 3-phosphoglycerate (3PG), which is converted by PHGDH into phosphohydroxypyruvate (P-PYR). This pathway produces serine and glycine, essential precursors for synthesis of proteins and nucleic acids through the folate cycle. Following glycolysis, pyruvate is either converted into lactate by LDHA and released through monocarboxylate transporters, MCT4 and MCT1, further causing extra cellular acidification, or converted into acetyl-CoA, through the PDH complex. Acetyl-CoA enters into TCA cycle and produces ATP, NADH, and FADH2 molecules. Reduced cofactors are then oxidized by the ETC complexes for ATP production. Glutamine and other amino acids can also replenish the TCA cycle. Indeed, the first step of glutaminolysis is the conversion of glutamine into glutamate by the GLS. Glutamate is subsequently converted into alpha-ketoglutarate (αKG) that fuels back the TCA cycle. Fatty acid degradation can also supply the TCA cycle through beta-oxidation, which produces acetyl-CoA. Reciprocally, citrate, a TCA cycle intermediate, can be used as a precursor for fatty acid synthesis and for NADPH production through the ACL. Citrate is subsequently converted to acetyl-CoA and OAA into the cytoplasm. Acetyl-CoA is used for fatty acid synthesis through its conversion to malonyl-CoA by ACC and to palmitic acid by the FASN. OAA is converted to malate, which is then decarboxylated into pyruvate, by the ME1 and produces NADPH. Mitochondria are represented by dotted line. ACC, acetyl-CoA carboxylase; ACL, ATP citrate lyase; αKG, alpha-ketoglutarate; ASCT2, amino acid transporter; ATP, adenosine triphosphate; DHAP, dihydroxyacetone phosphate; ETC, electron transport chain; FAD, flavin adenine dinucleotide; FASN, fatty acid synthase; F6P, fructose-6-phosphate; GADP, glyceraldehyde-3-phosphate; G3P, glyceraldehyde-3-phosphate; GLS, glutaminase; G6P, glucose-6-phosphate; GLUT, glucose transporter; LDHA, lactate dehydrogenase A; MCT, monocarboxylate transporter; ME1, malic enzyme; NAD, nicotinamide adenine dinucleotide; NADPH, nicotinamide adenine dinucleotide phosphate; OAA, oxaloacetate; PDH, pyruvate dehydrogenase; PEP, phospho-enol-pyruvate; 6PG, 6-phospho-gluconolactone; 3PG, 3-phopho-glycerate; PGD, phosphogluconate dehydrogenase; PHGDH, phosphoglycerate dehydrogenase; PPP, pentose phosphate pathway; P-PYR, phosphohydroxypyruvate; PSAT1, phosphoserine aminotransferase; SHMT1, serine hydroxymethyl transferase; Succ-CoA, succinyl-CoA; TCA, tricarboxylic acid; TA, transaldolase; TKT, transketolase. To see this illustration in color, the reader is referred to the web version of this article at www.liebertpub.com/ars
Paper: Heterogeneity in Cancer Metabolism: New Concepts in an Old Field. Géraldine Gentric, et al. Antioxid Redox Signal. 2017 Mar 20;26(9):462-485. PMC5359687, FIG. 1.
Pathway figure: Heterogeneity in Cancer Metabolism: New Concepts in an Old Field
